Metabolome data map of the purine metabolic pathway in HCT116 cells (cell-derived data) and conditioned medium (medium-derived data)
Antimicrobial peptide FF/CAP18 induces apoptotic cell death in HCT116 colon cancer cells via changes in the metabolic profile. KENGO KURODA, et al. Int J Oncol. 2015 Apr;46(4):1516-1526. PMC4356497, Figure 6

Metabolome data map of the purine metabolic pathway in HCT116 cells (cell-derived data) and conditioned medium (medium-derived data). Each bar represents the relative amount of a metabolite for non-treatment (black), treatment with FF/CAP18 at 10 μg/ml (deep grey) or 40 μg/ml (light grey) and control medium (white). All metabolite data are shown as the mean of triplicate samples ± standard deviation. The P-values were evaluated using Student’s t-test. The asterisks indicate the statistical significance. *P<0.05; **P<0.01; ***P<0.001.
